Pathway figure: DIPs exert an antitumor effect
Paper: The Antiviral and Antitumor Effects of Defective Interfering Particles/Genomes and Their Mechanisms. Yicheng Yang, et al. Front Microbiol. 2019;10:1852. PMC6696905, F4
Text mining of the figure suggests these Homo sapiens genes: IFNA1, DIP, TSC22D3, PIAS2, GRAMD4, NCKIPSD, AZIN2, GADL1

Caption: DIPs exert an antitumor effect. (A) Defective interfering particles (DIPs) activate DCs, CD4 + T cells and CD8 + T cells to produce cytokines. DIPs stimulate the immune system to play an antitumor effect. (B) After recognizing RIG-like receptors, DIPs activate the apoptosis pathway to promote the apoptosis of cancer cells.
